hsa-miR-3117-5p
Homo sapiens, DIANA-TarBase

Experimentally supported targets (22):
EWSR1, MIB1, TBC1D9B, ARMCX3, SLC30A6, AAGAB, WBP1L, MFF, SLC39A1, RER1, ACER3, PSME4, RIMS2, EEIG1, ACOX1, LMNA, STT3B, UQCC1, MLXIPL, PHF6, CDC16, SVIL
